MNXR143952: flavonol 7-O-beta-glucosyltransferase

Reaction: UDP + H(+) + gossypetin 7-O-glucoside = UDP-alpha-D-glucose + 3,3',4',5,7,8-hexahydroxyflavone
Mass and charge balanced.
Compounds:
- UDP (MNXM1102128; chebi:58223), C9H11N2O12P2, charge -3, SMILES O=C1C=CN([C@@H]2O[C@H](COP(=O)([O-])OP(=O)([O-])[O-])[C@@H](O)[C@H]2O)C(=O)N1
- H(+) (MNXM1; mnx:PROTON), H, charge 1, SMILES [H+]
- gossypetin 7-O-glucoside (MNXM526090; metacycM:CPD-16762), C21H19O13, charge -1, SMILES O=C1C([O-])=C(C2=CC=C(O)C(O)=C2)OC2=C(O)C(O[C@@H]3O[C@H](CO)[C@@H](O)[C@H](O)[C@H]3O)=CC(O)=C12
- UDP-alpha-D-glucose (MNXM1364019; chebi:58885), C15H22N2O17P2, charge -2, SMILES O=C1C=CN([C@@H]2O[C@H](COP(=O)([O-])OP(=O)([O-])O[C@H]3O[C@H](CO)[C@@H](O)[C@H](O)[C@H]3O)[C@@H](O)[C@H]2O)C(=O)N1
- 3,3',4',5,7,8-hexahydroxyflavone (MNXM4004; chebi:77862), C15H9O8, charge -1, SMILES O=C1C(O)=C(C2=CC(O)=C(O)C=C2)OC2=C(O)C([O-])=CC(O)=C12
EC numbers: 2.4.1.237 (flavonol 7-O-beta-glucosyltransferase)

The same reaction in each source database:
- MetaCyc RXN-15523: UDP-alpha-D-glucose + gossypetin => gossypetin 7-O-glucoside + UDP + H+
- ModelSEED rxn43570: UDP-glucose + H+ + 3,3',4',5,7,8-Hexahydroxyflavone = UDP + gossypetin 7-O-glucopyranoside
